Ortholog: serine/threonine-protein kinase 24/25/MST4
KEGG ortholog K08838
Symbol: STK24_25_MST4
EC: 2.7.11.1

[Functional classification]
  KEGG Orthology (KO) > Brite Hierarchies > Protein families: metabolism > Protein kinases
  KEGG Orthology (KO) > Brite Hierarchies > Protein families: genetic information processing > Membrane trafficking
  Enzymes > 2. Transferases > 2.7  Transferring phosphorus-containing groups > 2.7.11  Protein-serine/threonine kinases > 2.7.11.1  non-specific serine/threonine protein kinase
  Protein kinases > Serine/threonine kinases: STE group > STE20 family
  Membrane trafficking > Exocytosis > Calcium ion-dependent exocytosis > Kinases and associated proteins

[Genes in model organisms]
  Homo sapiens (human): STK25, STK26, STK24
  Mus musculus (house mouse): Stk24, Stk25, Stk26
  Drosophila melanogaster (fruit fly): GckIII
  Caenorhabditis elegans (nematode): gck-1
  Arabidopsis thaliana (thale cress): ATMAP4K_ALPHA1, AT3G15220
  Rattus norvegicus (rat): 134486345, Stk26, Stk24, Stk25
  Danio rerio (zebrafish): stk26, stk25b, stk24b, stk25a, stk24a
  Schizosaccharomyces pombe (fission yeast): ppk11, sid1
  Oryza sativa japonica (Japanese rice): 4343333

[References]
  Ma X et al. PDCD10 interacts with Ste20-related kinase MST4 to promote cell growth and transformation via modulation of the ERK pathway. Mol Biol Cell 18:1965-78 (2007) doi:10.1091/mbc.E06-07-0608
  Lee WS et al. Identification and characterization of the nuclear import and export signals of the mammalian Ste20-like protein kinase 3. FEBS Lett 572:41-5 (2004) doi:10.1016/j.febslet.2004.07.007
